# Inhibitor of acetyltransferases complex
Organism: Homo sapiens
Complex Portal accession: CPX-26714
Also called: INHAT complex; MAPM-SET complex; PHAP1-SET complex; LANP-SET complex
Assembly: Heterotrimer

Histone acetylation suppressor complex which inhibits HAT/co-activator-mediated acetylation by masking core histones and nucleosomes. Plays a regulatory role in chromatin modification and serves as a distinct mechanism of transcriptional regulation. Impairment of histone acetylation is causally linked to the cognitive decline in Alzheimer's disease.

Properties: Acetylase activity might be inhibited through a direct interaction between INHAT complex components and histones.

Gene Ontology: histone binding (GO:0042393); enzyme inhibitor activity (GO:0004857); regulation of transferase activity (GO:0051338); transcription regulator complex (GO:0005667)

Components:
- ANP32A (Acidic leucine-rich nuclear phosphoprotein 32 family member A, UniProt P39687), 1 copy
- SET (Protein SET, UniProt Q01105-1), 1 copy
- SET (Protein SET, UniProt Q01105-2), 1 copy

Evidence: biological system reconstruction evidence based on inference from background scientific knowledge used in manual assertion (ECO:0005547)
References: PMID 28472990, PMID 11163245, PMID 11830591, PMID 35685777